Caption: cAMP signaling pathway and its disruption by bacterial toxins. cAMP is synthesized by transmembrane AC (tmAC) (soluble AC, sAC, is not represented here), which are activated by the binding of an agonist to a G protein-coupled receptors (GPCRs) stimulating the transition of the heterotrimeric G protein alpha subunits Gαs into its active GTP-bound state (see text for more details). cAMP activates various effectors such as protein kinase A (PKA) and guanine nucleotide-exchange Epac, which then regulate various cellular processes, including immune system responses. cAMP can also activate ion channels. Phosphodiesterases (PDE) regulate the degradation of cAMP by catalyzing its conversion into AMP. Bacterial pathogens have developed several strategies to manipulate the cAMP levels within host cells to disrupt intracellular signaling []: they can inject toxins (in red) into host cells that either alter the Gα subunits responsible for activating or inhibiting eukaryotic tmAC, thus preventing host cells to properly regulate tmAC enzymatic activity (e.g., pertussis toxin (PT), cholera toxin (CT)), or directly produce uncontrolled, toxic levels of cAMP or other cNMPs (such as cCMP) once these NC toxins are specifically activated by their eukaryotic cofactor.
Paper: Bacterial Nucleotidyl Cyclases Activated by Calmodulin or Actin in Host Cells: Enzyme Specificities and Cytotoxicity Mechanisms Identified to Date. Magda Teixeira-Nunes, et al. Int J Mol Sci. 2022 Jun;23(12):6743. PMC9223806, F1
Pathway figure: Bacterial Nucleotidyl Cyclases Activated by Calmodulin or Actin in Host Cells: Enzyme Specificities and Cytotoxicity Mechanisms Identified to Date
